TASP1: innate immunity interactions
Curated in InnateDB. Organism: Homo sapiens.

- APP physically associates with TASP1 (physical association). protein array, PMID 21832049